Pathway figure: Schematic model for regulation of mTOR pathway signaling through interaction of the p53 target Plk2 with TSC proteins
Paper: The p53 target Plk2 interacts with TSC proteins impacting mTOR signaling, tumor growth and chemosensitivity under hypoxic conditions. Elizabeth M. Matthew, et al. Cell Cycle. ;8(24):4168-4175. PMC2975271, F9
Candidate Homo sapiens genes, from OCR of the figure and alias matching: PLK2, TSC1, TSC2, MTOR

Caption: Schematic model for regulation of mTOR pathway signaling through interaction of the p53 target Plk2 with TSC proteins. Our model proposes that Plk2 and TSC1 interact to facilitate TSC1/TSC2 restraint of mTOR. Decreased mTOR activity leads to decreased phosphorylation of p70S6K and consequent decrease in protein translation, cell growth and proliferation. These events are regulated by hypoxia and DNA damage.
